Pathway figure: PPI network of the signalling molecules regulating macrophage activity and HIF-1 signalling pathways
Paper: HIF‑1 and macrophage activation signalling pathways are potential biomarkers of invasive aspergillosis. Min Wang, et al. Exp Ther Med. 2024 Feb;27(2). PMC10809359, F7
Possible Homo sapiens genes, matched automatically to the figure's text: CD177, ANK1, BLK, ALDOC, ITGAM, MMP2, LDHB, ARG1, RPL8, TIMP1, PFKFB3, IL4R, RPL35, RPS12, IL4, HMOX1, RPS16, FES, RPS6

Caption: PPI network of the signalling molecules regulating macrophage activity and HIF-1 signalling pathways. The PPI network was analysed with The Search Tool for the Retrieval of Interacting Genes website. The 12 nodes on the left represent the signalling molecules regulating the macrophage activity signalling pathways, and the eight nodes on the right represent the eight signalling molecules in the HIF-1 signalling pathways; the line between two nodes indicates that there was a PPI between the two molecules. PPI, protein-protein interaction; HIF-1, hypoxia-inducible factor 1
